# geranylgeranyl-diphosphate diphosphohydrolase (sclareol-forming)
KEGG reaction R08992

Equation
Geranylgeranyl diphosphate + 2 H2O <=> Sclareol + Diphosphate

Compounds
H2O (C00001, H2O)
Diphosphate (C00013, H4P2O7)
Geranylgeranyl diphosphate (C00353, C20H36O7P2)
Sclareol (C09183, C20H36O2)

Substrate-product pairs
Geranylgeranyl diphosphate / Sclareol (RC02395)

Comment
multi-step reaction (see R09967+R10241)
